Peptidyl-tRNA hydrolase (PTH1, YHR189W, UniProt P38876); also called PTH

Organism: Saccharomyces cerevisiae S288C
EC: 3.1.1.29
Location: Mitochondrion
General function: Involved in aminoacyl-tRNA hydrolase activity
Specific function: N-substituted aminoacyl-tRNA + H(2)O = N- substituted amino acid + tRNA

Metabolites
water

Gene Ontology
Function: hydrolase activity; hydrolase activity, acting on ester bonds; carboxylesterase activity; aminoacyl-tRNA hydrolase activity; catalytic activity
Process: translation; metabolic process; biosynthetic process; macromolecule biosynthetic process; cellular macromolecule biosynthetic process

References
PMID 8091229, PMID 8563640, PMID 12475929, PMID 14562095, PMID 14562106, PMID 12799450